Organism: Homo sapiens

Complexes listed under this subunit:
[this subunit] x2 [PDB; PDB:5urz, PDB:5ury]

Subunit: FZD5